References for The High-density Elastomeric Chloride Nanochannel (HME-CN) Family (TC 1.D.233)
============================================================

Li, C., P. Liu, Y. Zhi, Y. Zhai, Z. Liu, L. Gao, and L. Jiang. (2023). Ultra-mechanosensitive Chloride Ion Transport through Bioinspired High-Density Elastomeric Nanochannels. J. Am. Chem. Soc. 145: 19098-19106.